Organism: Homo sapiens

Receptors in cell-cell communication lists:
- CD40 (Tumor necrosis factor receptor superfamily member 5): listed by CellCall (via LIANA), CellChatDB (via LIANA), CellChatDB v2, CellPhoneDB (via LIANA), CellPhoneDB v5, CellTalkDB, Cellinker (via LIANA), ConnectomeDB2025, Guide to Pharmacology (via LIANA), ICELLNET (via LIANA), ICELLNET v2, LIANA consensus, LRdb, NicheNet v1, NicheNet v2, OmniPath ligrecextra, Pavlicev 2017, Qiao 2014, Ramilowski 2015, connectomeDB2020, iTALK; CD40 signalling; cell-cell contact; KEGG: hsa04514; ligand-receptor; Checkpoint: TNF; plasma membrane; secreted ligand; literature supported; stimulation; checkpoint; PMID 23602662, 11163401, 10647992, 7516405, 1374165, 7543281, 24189063, 17183360, 21285457, 1280226, 19426221, 17567982, 12324477
- ITGA2B+ITGB3: listed by Baccin 2019 (via LIANA), CellChatDB (via LIANA), CellChatDB v2, CellPhoneDB (via LIANA), CellPhoneDB v5, Cellinker (via LIANA), ICELLNET (via LIANA), ICELLNET v2, LIANA consensus; CD40 signalling; secreted signaling; ligand-receptor; Cell adhesion; PMID 28676852, 11875495, 22461623
- ITGA5+ITGB1: listed by Baccin 2019 (via LIANA), CellChatDB (via LIANA), CellChatDB v2, CellPhoneDB (via LIANA), Cellinker (via LIANA), ICELLNET (via LIANA), LIANA consensus; CD40 signalling; secreted signaling; PMID 28676852
- ITGAM (Integrin alpha-M): listed by CellTalkDB, ConnectomeDB2025, LRdb, NicheNet v2, OmniPath ligrecextra, Ramilowski 2015, iTALK; putative; checkpoint; PMID 32196115, 17372166, 22461623, 32149455
- ITGB2 (Integrin beta-2): listed by CellTalkDB, ConnectomeDB2025, LRdb, NicheNet v2, OmniPath ligrecextra, Ramilowski 2015, iTALK; putative; checkpoint; PMID 24652469, 17372166, 22461623
- ITGAM+ITGB2: listed by CellChatDB (via LIANA), CellChatDB v2, Cellinker (via LIANA), ICELLNET (via LIANA), ICELLNET v2, LIANA consensus; CD40 signalling; secreted signaling; Cell adhesion; PMID 28676852, 22461623
- TRAF3 (TNF receptor-associated factor 3): listed by CellTalkDB, LIANA consensus, LRdb, OmniPath ligrecextra, Ramilowski 2015, iTALK; putative; inhibition; checkpoint; PMID 16429118
- ITGA5 (Integrin alpha-5): listed by ConnectomeDB2025, NicheNet v1, NicheNet v2, Qiao 2014; predicted; PMID 22461623, 33571526
- CD53 (Leukocyte surface antigen CD53): listed by Cellinker (via LIANA), LIANA consensus
- CD9 (CD9 antigen): listed by Cellinker (via LIANA), LIANA consensus
- ITGA2B (Integrin alpha-IIb): listed by ConnectomeDB2025, NicheNet v2; PMID 11875495, 22461623
- ITGB1 (Integrin beta-1): listed by ConnectomeDB2025, NicheNet v2; PMID 22461623, 33571526
- ITGB1+ITGA5: listed by CellPhoneDB v5, ICELLNET v2; ligand-receptor; Cell adhesion; PMID 28676852, 22461623
- ITGB3 (Integrin beta-3): listed by ConnectomeDB2025, NicheNet v2; PMID 11875495, 22461623, 31331973, 33571526
- CD5L (CD5 antigen-like): listed by Qiao 2014
- ITGA4 (Integrin alpha-4): listed by ConnectomeDB2025; PMID 33571526
- ITGAV (Integrin alpha-V): listed by ConnectomeDB2025; PMID 31331973, 33571526
- TRAF2 (TNF receptor-associated factor 2): listed by NicheNet v1; predicted

Ligand: CD40LG
Protein name: CD40 ligand